KEGG cell cycle pathway enrichment among commonly upregulated genes in TP53-mutated breast cancer samples identified using DAVID
Identification of high-risk signatures and therapeutic targets through molecular characterization and immune profiling of TP53-mutant breast cancer. Peter Jerome Ishmael V. Paulino, et al. J Genet Eng Biotechnol. 2025 Dec;23(4). PMC12514579, F4

KEGG cell cycle pathway enrichment among commonly upregulated genes in TP53-mutated breast cancer samples identified using DAVID. The analysis was performed on genes commonly upregulated in both TCGA and METABRIC datasets. Key upregulated genes involved include regulators of DNA replication, mitotic progression, and checkpoint control such as MCM7, CDCA5, TTK, AURKB, CDC20, CCNB2, CDC45, PTTG1, CHEK1, E2F2, E2F3, FBXO5, SKP2, BUB1, CDT1, CDKN2A, CDC25B, CCNA2, CDK6, CCNE1, CDK1, MCM4, MCM6, TRIP13, MCM2, and MAD2L1. Red star indicated the involvement of genes. (For interpretation of the references to colour in this figure legend, the reader is referred to the web version of this article.)

Possible Homo sapiens genes, matched automatically to the figure's text: ATRX, DDX11, ESCO1, SMC3, NIPBL, RAD21, MAU2, STAG2, STAG1, WAPL, SMAD4, NDC80, MDM2, SKP2, APC, BUB3, CDC20, PCNA, CDK2, CDK7, CDC25A, TICRR, MTBP, F3, F2, CDC7, DBF4
